Flunarizine
organism not stated, Comparative Toxicogenomics Database, MeSH D005444

Flunarizine results in decreased susceptibility to protein:
- OXT (PMID 2339153)
